# CRTC3 (CREB regulated transcription coactivator 3)

Organism: Homo sapiens
Source: PhosphoSitePlus regulatory sites

Modified sites with a known effect (1):
- S391 phosphorylation: RRRQPPVsPLTLSPG | function: intracellular localization | process: carcinogenesis, induced; transcription, induced | PMID 34010639

Protein type: Transcription, coactivator/corepressor
UniProt: Q6UUV7
